Organism: Homo sapiens
Specific function: Redox sensor protein. Undergoes restructuring and subcellular redistribution in response to changes in intracellular NADPH/NADP(+) levels. At low NADPH concentrations the protein is found mainly as a monomer, and binds argininosuccinate synthase (ASS1), the enzyme involved in nitric oxide synthesis. Association with ASS1 impairs its activity and reduces the production of nitric oxide, which subsecuently prevents apoptosis. Under normal NADPH concentrations, the protein is found as a dimer and hides the binding site for ASS1. The homodimer binds one molecule of NADPH. Has higher affinity for NADPH than for NADP(+). Binding to NADPH is necessary to form a stable dimer.
Domains: NmrA (PF05368)

Associated metabolites
ARGININOSUCCINATE

Gene Ontology
Biological process: urea cycle
Cellular component: perinuclear region of cytoplasm; cytosol; nucleoplasm
Molecular function: identical protein binding

References
PMID 15489334, PMID 15616553, PMID 17496144, PMID 22814378, PMID 18263583, PMID 19254724

Protein: NmrA-like family domain-containing protein 1 (gene NMRAL1, UniProt Q9HBL8, HMDBP12624)